Pathway: heparin biosynthesis
Organism: Xenopus tropicalis (Western clawed frog) (Silurana tropicalis)

Class: Glycan metabolism

Member: Bifunctional heparan sulfate N-deacetylase/N-sulfotransferase 1, gene ndst1, UniProt Q5U4X8, EC 3.5.1.-, 2.8.2.8
  alpha-D-glucosaminyl-[heparan sulfate](n) + 3'-phosphoadenylyl sulfate => N-sulfo-alpha-D-glucosaminyl-[heparan sulfate](n) + adenosine 3',5'-bisphosphate + 2 H(+) [RHEA:21980]
  Location: Golgi apparatus membrane; Single-pass type II membrane protein. Golgi apparatus, trans-Golgi network membrane; Single-pass type II membrane protein
  Evidence for the pathway: by similarity
